5,7-diacetamido-3,5,7,9-tetradeoxy-D-glycero-D-galacto-nonulopyranosonic acid (cpd23763) in ModelSEED biochemistry

formula C13H21N2O8, charge -1, mass 334.0; SMILES CC(=O)N[C@@H]([C@@H]1O[C@](O)(C(=O)[O-])C[C@H](O)[C@H]1NC(C)=O)[C@@H](C)O; InChIKey ZJOSXOOPEBJBMC-DAJNMGJPSA-M

Synonyms: (6S)-5-acetamido-6-[(1R,2R)-1-acetamido-2-hydroxypropyl]-3,5-dideoxy-alpha-L-threo-hex-2-ulopyranosonate; 5,7-diacetamido-3,5,7,9-tetradeoxy-D-glycero-D-galacto-nonulopyranosonate; 5,7-diacetamido-3,5,7,9-tetradeoxy-D-glycero-D-galacto-non-2-ulosonate; 5,7-diacetamido-3,5,7,9-tetradeoxy-D-glycero-beta-D-galacto-non-2-ulopyranosonate; N, N'-diacetyllegionaminate; N, N'-diacetyllegionaminic acid; Leg5Ac7Ac; N,N'-Diacetyllegionaminate

KEGG C20418; MetaCyc CPD-13166; ChEBI 68669

Formed in:
- H2O + Phosphoenolpyruvate + 2,4-diacetamido-2,4,6-trideoxy-D-mannopyranose => Phosphate + 5,7-diacetamido-3,5,7,9-tetradeoxy-D-glycero-D-galacto-nonulopyranosonic acid (rxn22647, EC 2.5.1.101)
Consumed in:
- CTP + 5,7-diacetamido-3,5,7,9-tetradeoxy-D-glycero-D-galacto-nonulopyranosonic acid => PPi + CMP-legionaminate (rxn22648, EC 2.7.7.82)